CGREF1: innate immunity interactions
Curated in InnateDB. Organism: Homo sapiens.

CGREF1 interacts with EGR1 (physical association; CGREF1 dna). chromatin immunoprecipitation assay, prostate cancer cell line, PMID 19032775